Organism: Pseudomonas aeruginosa (strain ATCC 15692 / DSM 22644 / CIP 104116 / JCM 14847 / LMG 12228 / 1C / PRS 101 / PAO1)

Member: 8-oxoguanine deaminase, gene PA0142, UniProt Q9I6Z0, EC 3.5.4.32
  8-oxoguanine + H2O + H(+) = urate + NH4(+) [RHEA:32067] PMID:20088583
  Cofactors: Zn(2+)

Pathway: Purine metabolism in Pseudomonas aeruginosa (strain ATCC 15692 / DSM 22644 / CIP 104116 / JCM 14847 / LMG 12228 / 1C / PRS 101 / PAO1).
